Organism: Arabidopsis thaliana
Source: AraCyc 15.0

Steps:
1. an acyl-[acyl-carrier protein] + H2O => a fatty acid + a soluble [acyl-carrier protein] + H+ (EC 3.1.2.14; location: plastid stroma, cytosol)
   enzyme: acyl-lipid thioesterase, encoded by AT1G35250, AT1G68280, AT1G68260, AT1G35290; evidence: experimental, PMID 24214063
   enzyme: oleoyl-[acyl-carrier-protein] hydrolase, encoded by AT1G35290.1, AT1G35250.1, AT1G68260.1, AT1G68280.1; evidence: computational
   enzyme: acyl-ACP thioesterase, encoded by AT3G25110.1, AT1G08510.1; located in plastid; evidence: experimental, PMID 12061798. Note: There are two families of acyl-ACP thioesterase, FatA and FatB. Substrate specificity of these isoforms determines the chain length and level of saturated fatty acids in plants. The highest activity of FatA is with C18:1-ACP. FatA has very low activities towards other acyl-ACPs when compared with C18:1-ACP. FatB has highest activity with C16:0-ACP. It also has significant high activity with C18:1-ACP, followed by C18:0-ACP and C16:1-ACP. Kinetics studies of the Arabidopsis FatA and FatB indicate that their substrate specificities with different acyl-ACPs came from the Kcat values, rather than from Km. The Km values of the two isoforms with different substrates are similar, in the micromolar order. Domain swapping of FatA and FatB indicates the N-terminus of the isoforms determines their substrate specificities.

Genes (6): AT1G35250, AT1G68280, AT1G35290, AT1G68260, FaTA, FATB

Pathway name: acyl-ACP thioesterase pathway

Identifier: PWY-5142
Pathway class: Fatty Acid and Lipid Biosynthesis
Linked pathways: a fatty acid -> long-chain fatty acid activation
Evidence: experimental
References: PMID 12061798, 11337402

Summary:
Acyl-ACP thioesterase releases free fatty acids from Acyl-ACPs, synthesized from de novo fatty acid biosynthesis (see fatty acid elongation -- saturated). The reaction terminates fatty acid biosynthesis. In plants, fatty acid biosynthesis occurs in the plastid and thus requires plastid-localized acyl-ACP thioesterases. The main products of acyl-ACP thioesterase are oleate (C18:0) and to a lesser extent palmitate (C16:0) in the vegetative tissues of all plants. The released free fatty acids are re-esterified to coenzyme A in the plastid envelope and exported out of plastid. 

There are two isoforms of acyl-ACP thioesterase, FatA and FatB. Substrate specificity of these isoforms determines the chain length and level of saturated fatty acids in plants. The highest activity of FatA is with C18:1-ACP. FatA has very low activities towards other acyl-ACPs when compared with C18:1-ACP. FatB has highest activity with C16:0-ACP. It also has significant high activity with C18:1-ACP, followed by C18:0-ACP and C16:1-ACP. Kinetics studies of FatA and FatB indicate that their substrate specificities with different acyl-ACPs came from the Kcat values, rather than from Km. Km values of the two isoforms with different substrates are similar, in the micromolar order. Domain swapping of FatA and FatB indicates the N-terminus of the isoforms determines their substrate specificities[PMID 12061798]. For those plants which predominantly accumulate medium-chain length saturated fatty acids in seeds, they evolved with specialized FatB and/or FatA thioesterases[PMID 11337402]. For example, laurate (12:0) is the predominant seed oil in coconut. Correspondingly, the medium-chain specific acyl-ACP thioesterase activity was detected in coconut seeds.
